Regulon: BirA regulon
Species: Methylotenera mobilis JLW8
Database: RegPrecise 3
Biological process: Biotin biosynthesis
Effector: Biotin
Regulator family: BirA
Regulator locus tag: Mmol_0661
Regulog: BirA - Various betaproteobacteria
Regulator type: Transcription factor
Regulation mode: repressor
Size: 6 genes in 2 operons
Method: comparative genomics reconstruction; positions are relative to the first gene's start codon

Regulated operons:
Operon bioB-bioF-bioH-bioC-bioD
  Site: TTGTTCAAA-(15)-TGTTGACAA at -118 (score 7.3)
  bioB (Mmol_0572): Biotin synthase (EC 2.8.1.6)
  bioF (Mmol_0573): 8-amino-7-oxononanoate synthase (EC 2.3.1.47)
  bioH (Mmol_0574): Biotin synthesis protein bioH
  bioC (Mmol_0575): Biotin synthesis protein bioC
  bioD (Mmol_0576): Dethiobiotin synthetase (EC 6.3.3.3)
Operon COG1040
  Site: TTGTCAACA-(15)-TTTGAACAA at 17 (score 7.3)
  COG1040 (Mmol_0571): Competence protein F homolog, phosphoribosyltransferase domain; protein YhgH required for utilization of DNA as sole source of carbon and energy
